PLD4
Organism: Homo sapiens
Identifier: Q96BZ4
Protein name: 5'-3' exonuclease PLD4

Regulation collected from pathway and interaction resources:
1. MYC (Myc proto-oncogene protein) inhibits PLD4 [SPIKE; PMID 17093053]

Intercellular roles and location: intracellular, transmembrane